# Cad antigen
KEGG glycan G01357
Also called: (Gal)1 (GalNAc)1 (Neu5Ac)1

Properties:
  Mass: 674.6
  Composition: (Gal)1 (GalNAc)1 (Neu5Ac)1

Classification:
  Glycan epitopes [br08111.html]
  Cancer-associated carbohydrates [br08441.html] > Lewis / Cad antigen

Cross-references:
  CCSD
  :
  19334
  43999
  44008
  45729
  GlyTouCan:
  G33088YO
  JCGGDB:
  JCGG-STR008685
